xanthoxin dehydrogenase
KEGG ortholog K09841
Symbol: ABA2
EC: 1.1.1.288

Reactions catalysed
- Xanthoxin + NAD+ <=> Abscisic aldehyde + NADH + H+ (R06954)

Pathways
- Carotenoid biosynthesis (map00906)
- Metabolic pathways (map01100)
- Biosynthesis of secondary metabolites (map01110)

Modules
- Abscisic acid biosynthesis, plants, 9'-cis-neoxanthin/9-cis-violaxanthin => abscisic acid (M00372)

Functional classification
- Enzymes > 1. Oxidoreductases > 1.1  Acting on the CH-OH group of donors > 1.1.1  With NAD+ or NADP+ as acceptor > 1.1.1.288  xanthoxin dehydrogenase

Genes in model organisms
- Arabidopsis thaliana (thale cress): ABA2
- Oryza sativa japonica (Japanese rice): 4334535

Cross-references
- GO: 0010301

References
- Gonzalez-Guzman M et al. The short-chain alcohol dehydrogenase ABA2 catalyzes the conversion of xanthoxin to abscisic aldehyde. Plant Cell 14:1833-46 (2002) doi:10.1105/tpc.002477
